ESX1: pathway-derived functional interactions
Reactome functional interaction network. Organism: Homo sapiens.

ESX1 is acted on by [expression control] SUZ12.